Pathway: menaquinone biosynthesis
Organism: Chlamydia trachomatis serovar D (strain ATCC VR-885 / DSM 19411 / UW-3/Cx)

Class: Quinol/quinone metabolism

Sub-pathway: menaquinol from 1,4-dihydroxy-2-naphthoate
Step 2 of 2: Demethylmenaquinone methyltransferase, gene menG (CT_428), UniProt O84435, EC 2.1.1.163
  a 2-demethylmenaquinol + S-adenosyl-L-methionine = a menaquinol + S-adenosyl-L-homocysteine + H(+) [RHEA:42640]
  Function: Methyltransferase required for the conversion of demethylmenaquinol (DMKH2) to menaquinol (MKH2).
  Evidence for the pathway: by sequence model
